# SEC6
Organism: Homo sapiens
Source: UniProt family, family

Members (5):
1. EXOC3, EXOC3L1, EXOC3L2, EXOC3L4, TNFAIP2